Apcdd1
Organism: Mus musculus
Protein name: Protein APCDD1

Ligands in cell-cell communication lists:
- Wnt3a (Protein Wnt-3a): listed by Baccin 2020, Cain 2020, CellTalkDB, LIANA mouse consensus, OmniPath ligrecextra, Skelly 2018; secreted ligand; curators' verdict: not expressed; PMID 20393562